Reaction: Lecithin (MNXM1107699) + H2O (WATER) = H(+) (MNXM1) + phosphocholine (MNXM229) + 1,2-Diacyl-sn-glycerol (MNXM738571)
Mass and charge balanced.
Compounds:
- Lecithin (MNXM1107699; seedM:cpd11624), C10H18NO8P*2, charge 0, SMILES [*]C(=O)OCC(COP(=O)([O-])OCC[N+](C)(C)C)OC([*])=O
- H2O (WATER; mnx:WATER), H2O, charge 0, SMILES [H]O[H]
- H(+) (MNXM1; mnx:PROTON), H, charge 1, SMILES [H+]
- phosphocholine (MNXM229; chebi:295975), C5H13NO4P, charge -1, SMILES C[N+](C)(C)CCOP(=O)([O-])[O-]
- 1,2-Diacyl-sn-glycerol (MNXM738571; seedM:cpd11423), C5H6O5*2, charge 0, SMILES [*]C(=O)OCC(CO)OC([*])=O

The same reaction in each source database:
- ModelSEED: H2O + Lecithin = H+ + Phosphocholine + 1,2-Diacyl-sn-glycerol

Names: Phosphatidylcholine cholinephosphohydrolase; R01312; phospholipase C
EC numbers: 3.1.4.3 (phospholipase C)
Source identifiers: ModelSEED rxn05964
MetaNetX MNXR147221
